The K+ Transporter (Trk) Family (TC 2.A.38)
===========================================

Transporter Classification Database family. Class 2: Electrochemical Potential-driven Transporters; subclass 2.A: Porters (uniporters, symporters, antiporters). Superfamily: VIC Superfamily. 31 transport systems.

2.A.38.1.1  K+ uptake transporter (K+:H+ symporter), TrkHA. The 3-d structure of TrkH is known (Cao et al. 2011). Molecular dynamics simulations of TrkH have been reported (Domene and Furini, 2012). TrkA, which forms a tertameric ring that needs to bind ATP to activate transport, interacts with the Enzyme IIANtr of the PTS (TC# 4.A) which inhibits transport (Lee et al. 2007).
Example: TrkHA of E. coli TrkH (P0AFZ7) TrkA (P23868) [Bacteria]
Substrates: potassium(1+)
Proteins: trkH (P0AFZ7) - Trk system potassium uptake protein TrkH - Escherichia coli (strain K12) - 11 TMS - Cell inner membrane / Multi-pass membrane protein; trkA (P0AGI8) - Trk system potassium uptake protein TrkA - Escherichia coli (strain K12) - Cell inner membrane / Peripheral membrane protein / Cytoplasmic side
PMIDs: 2243799, 7896723, 1379743, 9278503, 16397293, 16738553, 15919996, 8412700, 7961514, 9086272, 2674131
Pfam: PF02386, PF02080, PF02254

2.A.38.1.2  K+ uptake transporter, TrkIA (Km=1 mM) (Kraegeloh et al., 2005)BacteriaTrkIA of Halomonas elongata TrkI (AAR91793) TrkA (AAR91791)
Substrates: potassium(1+)
Protein: trkI (Q6T3V6) - Trk system potassium uptake protein TrkI - Halomonas elongata (strain ATCC 33173 / DSM 2581 / NBRC 15536 / NCIMB 2198 / 1H9) - 11 TMS - Cell inner membrane / Peripheral membrane protein / Cytoplasmic side
PMIDs: 15659681
Pfam: PF02386

2.A.38.1.3  K+ uptake transporter, TrkHA (Km=3 mM) (Kraegeloh et al., 2005)
Example: TrkHA of Halomonas elongata TrkH (Q6T3V7) TrkA (Q6T3V8) [Bacteria]
Substrates: potassium(1+)
Protein: trkH (Q6T3V7) - Trk system potassium uptake protein TrkH - Halomonas elongata (strain ATCC 33173 / DSM 2581 / NBRC 15536 / NCIMB 2198 / 1H9) - 10 TMS - Cell inner membrane / Peripheral membrane protein / Cytoplasmic side
PMIDs: 15659681
Pfam: PF02386

2.A.38.1.4  Two component K+ transporter, TrkA (TM1088A/B/TM1089) (The x-ray structure (2G1U_A) of TM1088A, the nucleotide-binding subunit, shows a Rossmann fold, and the crystal structure has AMP tightly bound to the GXGXXG motif. TM1089 is the membrane subunit) (Johnson et al., 2009).
Example: TrkA of Thermotoga maritima TM1088A (gi #93279835) TM1089 (Q9X0H4) [Bacteria]
Substrates: potassium(1+)
Protein: Q9X0H4 - TRK system potassium uptake protein TrkH - Thermotoga maritima - 12 TMS - Early endosome membrane / Multi-pass membrane protein
PMIDs: 10360571
Pfam: PF02386

2.A.38.1.5  Cation (K+,Rb+>Na+,Li+) transporter, TrkH. (A homodimer with each monomer containing an ion permeation pathway. 3d structure known (PDB acc#3PJZ; Cao et al., 2011).
Example: TrkH of Vibrio parahaemolyticus (Q87TN7) [Bacteria]
Substrates: lithium(1+), sodium(1+), potassium(1+), rubidium(1+)
Protein: trkH (Q87TN7) - Trk system potassium uptake protein TrkH - Vibrio parahaemolyticus serotype O3:K6 (strain RIMD 2210633) - 11 TMS
Structures: 3PJZ, 4J9U, 6V4J, 6V4K, 6V4L
PMIDs: 12620739, 21317882
Pfam: PF02386

2.A.38.1.6  Trk system potassium uptake protein TrkGBacteriaTrkG of Escherichia coli
Substrates: potassium(1+)
Protein: trkG (P23849) - Trk system potassium uptake protein TrkG - Escherichia coli (strain K12) - 11 TMS - Cell inner membrane / Multi-pass membrane protein
PMIDs: 2022616, 9097039, 9278503, 16738553, 15919996
Pfam: PF02386

2.A.38.2.1  High affinity K+ transporter (K+:H+ symporter). Trk1 is functional without its "long hydrophilic loop", but this LHL regulates cation translocation activity and selectivity (Kale et al. 2019). Possibly, LHL influences a transmembrane helix (M2A) which can switch between bent and straight conformations, thereby directly modifying the radius of the pore and selectivity filter. Distinct regions of its first intracellular loop contribute to the proper localization, transport activity and substrate-affinity adjustment of the main yeast K+ importer, Trk1 (Papouskova et al. 2024).
Example: Trk1 of Saccharomyces cerevisiae [Yeast]
Substrates: potassium(1+), hydron
Protein: TRK1 (P12685) - High-affinity potassium transport protein - Saccharomyces cerevisiae (strain ATCC 204508 / S288c) (Baker's yeast) - 9 TMS - Membrane / Multi-pass membrane protein
PMIDs: 3043197, 8948101, 8641269, 17330950, 18407956
Pfam: PF02386

2.A.38.2.2  Probable K+ uniporter, Trk1. Synthesized constitutively at low levels; synthesis is insensitive to extracellular K+ or the expression of Trk1 (2.A.38.2.2) (Rivetta et al. 2013). Vitamin D3 supplementation promotes Slc7A7 activity increasing amino acid digestion and absorption in fish, contributing to the overall productivity of aquaculture (Zhang et al. 2022).
Example: Trk1 of Neurospora crassa [Fungi]
Substrates: potassium(1+)
Protein: O74723 - Trk1 aka TRK-1 - Neurospora crassa - 9 TMS - Membrane / Multi-pass membrane protein
PMIDs: 10027968, 12712197
Pfam: PF02386

2.A.38.2.3  Low affinity K+ transporter, Trk2 (Bertl et al., 2003) YeastTrk2 of Saccharomyces cerevisiae
Substrates: potassium(1+)
Protein: TRK2 (P28584) - Low-affinity potassium transport protein - Saccharomyces cerevisiae (strain ATCC 204508 / S288c) (Baker's yeast) - 10 TMS - Membrane / Multi-pass membrane protein
PMIDs: 2072919, 8196765, 16847258
Pfam: PF02386

2.A.38.2.4  The K+ uptake transporter, Trk1 (Prista et al., 2007)YeastDhTrk1 of Debaryomyces hansenii (Q6BYD8)
Substrates: potassium(1+)
Protein: Q6BYD8 - DhTRK1 - Debaryomyces hansenii (Yeast) (Torulaspora hansenii) - 10 TMS - Membrane / Multi-pass membrane protein
PMIDs: 15229592
Pfam: PF02386

2.A.38.2.5  K+ and Na+ channel protein Trk1 (inward rectifying current; a single file pore mechanism is suggested (Corratgé et al., 2007).
Example: Trk1 of Hebeloma cylindrosporum (A4H1L2) [Fungi]
Substrates: sodium(1+), potassium(1+)
Protein: A4H1L2 - Trk1 - Hebeloma cylindrosporum - 11 TMS - Secreted
PMIDs: 17626012
Pfam: PF02386

2.A.38.2.6  K+ uptake transporter of 579 aas and ~12 TMSs in a 3 + 3 + 3 + 3 TMS arrangement.
Example: Trk K+ transporter of Lentinula raphanica
Protein: KAJ3830485.1 - potassium transporter - Lentinula raphanica - 10 TMS

2.A.38.3.1  High affinity K+ transporter, Hkt1 (K+:Na+ symporter) (Kato et al., 2007). The ortholog in Populus trichocarpa enhances salt tolerance and improves the efficiency of antioxidant systems, suggesting that PeHKT1;1 plays an important role in response to salt stress (Xu et al. 2018). Similarly, the barley orthologs in Hordeum vulgaris and the halophilic H. maritimum are K+:Na+ sympoorters, but the ortholog of the halophyte, H. maritium (93% identical to the wheat homologue), has higher affinity for both cations, and plays a role in adaptation to high salenity (Hmidi et al. 2019).
Example: Hkt1 of Triticum aestivum [Plants]
Substrates: sodium(1+), potassium(1+)
Protein: Q41515 - Hkt1 - Triticum aestivum (Wheat) - 12 TMS - Endosome membrane / Multi-pass membrane protein
PMIDs: 8065452
Pfam: PF02386

2.A.38.3.2  K+ (high affinity) Na+ -selective (low affinity) uptake symporter, AtHKT1 (does not catalyze recirculation from shoots to roots as proposed by Berthomieu et al., 2003, but mediates Na+ unloading from the xylem sap and thereby protects plant leaves from toxic Na+ over accumulation (Sunarpi et al. 2005). Kato et al. (2007) have reported that AtHKT1 is a Na+ uniporter.
Example: AtHKT1 of Arabidopsis thaliana (Q84TI7) [Plants]
Substrates: sodium(1+), potassium(1+)
Protein: HKT1 (Q84TI7) - Sodium transporter HKT1 - Arabidopsis thaliana (Mouse-ear cress) - 10 TMS - Cell membrane / Multi-pass membrane protein
PMIDs: 10759522, 10617198, 14593172, 11344270, 11698666, 11959905, 12417304, 12727868, 15347798, 15486089
Pfam: PF02386

2.A.38.3.3  K+ or Na+ uptake uniporter or Na+-K+ uptake symporter, HKT1. (Banuelos et al, 2008). The high affinity HKT2;4 paralogue can function as a Ca2+-permeable cation channel (Lan et al., 2010).
Example: HKT1 of Oryza sativa (Q0D9S3) [Plants]
Substrates: sodium(1+), potassium(1+)
Protein: HKT2 (Q0D9S3) - Cation transporter HKT2;1 - Oryza sativa subsp. japonica (Rice) - 12 TMS - Membrane / Multi-pass membrane protein
PMIDs: 11489190, 12795699, 16100779, 17210932, 11959905
Pfam: PF02386

2.A.38.3.4  The Na+:K+ cotransporter, HKT2;4. (also transports Mg2+ and Ca2+ in the absence of K+) (Horie et al., 2011).
Example: The HKT2;4 protein of Oryza sativa (A3FFK5) [Plants]
Substrates: calcium(2+), magnesium(2+), sodium(1+), potassium(1+)
Protein: A3FFK5 - Potassium/sodium transporter HKT2;2 - Oryza sativa subsp. indica (Rice) - 8 TMS
Pfam: PF02386

2.A.38.3.5  Cation transporter HKT4 (OsHKT4)
Example: HKT4 of Oryza sativa [Plants]
Substrates: cation
Protein: HKT1 (Q7XPF8) - Cation transporter HKT1;1 - Oryza sativa subsp. japonica (Rice) - 10 TMS - Membrane / Multi-pass membrane protein
PMIDs: 12795699, 12447439
Pfam: PF02386

2.A.38.3.6  High affinity K+ transporter of 544 aas and 11 TMSs, HKT1;1. Natural variants with differing capacities to exclude K+ have been identified (Henderson et al. 2018).
Example: HKT1;1 of Vitis vinifera
Substrates: potassium(1+), hydron
Protein: ATZ78068.1 - high affinity K+ transporter - Vitis vinifera - 11 TMS

2.A.38.3.7  High affinity Na+ (not K+) transporter, SeHKT1;2 of 536 aas and 11 putative TMSs. The addition of K+ along with NaCl relieved Na+ sensitivity, and heterologous expression of SeHKT1;2 in a sos1 mutant of Arabidopsis thaliana increased salt sensitivity and could not rescued the transgenic plants (Haxim et al. 2023).
Example: SeHKT1;2 of the halophyte, Salicornia europaea
Substrates: sodium(1+)
Protein: WEL36416.1 - high-affinity potassium transporter 1 - Salicornia europaea - 9 TMS

2.A.38.3.8  Sodium ion transporter of 591 aas with 10 - 12 TMSs with or without 1 at the C-terminus, These TMSs occur in a 2 - 4 (N-terminal) + 6 (240 - 390 aas) + 2 (420 - 490 aas) + possibly 1 of low hydrophobicity (C-terminal) arrangement. Regulation of GmHKT1;1 by the non-functional GmHKT1;4 has been reported (Liu et al. 2024).
Example: GmHKT1;1 of Glycine max
Substrates: sodium(1+)
Protein: KAH1247809.1 - Sodium transporter HKT1 - Glycine max - 8 TMS

2.A.38.3.9  HKT1;4 of 553 aas and the same pattern of TMSs as for TC# 2.A.38.3.8. This protein is 83% identical to HKT1;1 (TC# 2.A.38.2.8) and is believed to be inactive as a transporter, but it regulates HKT1;1 (Liu et al. 2024).
Example: HKT1;4 of Glycine max
Protein: KAH1221318.1 - Sodium transporter HKT1 - Glycine max - 9 TMS

2.A.38.3.10  Cation (Na+, K+?) transporter, HKT1;5 of 554 aas and probably 8 TMSs, 2 in each of four VIC channel repeat units with 2 TMSs, separated by a P-loop. It is a sodium transporter that under salt stress mediates sodium exclusion in the phloem to prevent sodium transfer to young leaf blades and reproductive tissues (Kobayashi et al. 2017).
Example: HKT1;5 of Orysa sativa
Protein: HKT1 (Q0JNB6) - Cation transporter HKT1;5 - Oryza sativa subsp. japonica (Rice) - 10 TMS - Cell membrane / Multi-pass membrane protein

2.A.38.4.1  Low affinity K+ transporter, KtrII (K+:Na+ symporter) Bacteria NtpJ of Enterococcus hirae
Substrates: sodium(1+), potassium(1+)
Protein: ntpJ (P43440) - Potassium/sodium uptake protein NtpJ - Enterococcus hirae (strain ATCC 9790 / DSM 20160 / JCM 8729 / LMG 6399 / NBRC 3181 / NCIMB 6459 / NCDO 1258 / NCTC 12367 / WDCM 00089 / R) - 8 TMS - Cell membrane / Multi-pass membrane protein
PMIDs: 8157629
Pfam: PF02386

2.A.38.4.2  High affinity (Km <50 μM) KtrA binds ATP to a β-α-β-Rossman fold. Other nucleotides bound, but only ATP bound with high affinity and changed the conformation of KtrA so that KtrA and KtrB associate (Kroning et al., 2007) in vivo. Both ATP and ΔΨ were required for transport activity. K+ uptake may occur by a Na+:K+ symport mechanism. However, one region of KtrB, the transmembrane helix (M(2C); 40aas long) seems to control K+ transport non-coordinately with Na+ symport (Haenelt et al., 2010). M2C2 may form a flexible "gate" controlling K+ translocation at the cytoplasmic side of KtrB (Hänelt et al. 2010). M(2C2) seems to be required for the interaction between KtrA and KtrB.
Example: KtrAB of Vibrio alginolyticus [Bacteria]
Substrates: sodium(1+), potassium(1+)
Proteins: ktrA (O87952) - Ktr system potassium uptake protein A - Vibrio alginolyticus - 1 TMS - Cell inner membrane / Single-pass membrane protein; ktrB (O87953) - Ktr system potassium uptake protein B - Vibrio alginolyticus - 12 TMS - Cell inner membrane / Single-pass membrane protein
PMIDs: 9642210
Pfam: PF02080, PF02254, PF02386

2.A.38.4.3  Low affinity (1 mM) K+ uptake transporter, KtrAB. Evidence for structural similarities between potassium channels and KtrB proteins in the extracellular half of the molecule and differences in the cytoplasmic regions has been obtained (Albright et al., 2007). This system is responsible for K+ accumulation in the cell cytoplasm, allowing oscillatory release of K+ from a biofilm through the BikC (YugO) K+ channel for the attraction of other bacteria (both of the same and different species) to the biofilm (Humphries et al. 2017).
Example: KtrAB (YuaA/YubG) of Bacillus subtilis [Bacteria]
Substrates: potassium(1+)
Proteins: ktrA (O32080) - Ktr system potassium uptake protein A - Bacillus subtilis (strain 168) - Cell membrane / Peripheral membrane protein / Cytoplasmic side; ktrB (O32081) - Ktr system potassium uptake protein B - Bacillus subtilis (strain 168) - 9 TMS - Cell membrane / Multi-pass membrane protein
Structures: 1LSU, 2HMS, 2HMT, 2HMU, 2HMV, 2HMW, 4J7C, 4J90, 4J91, 5but, 5BUT, 6S2J, 6S5B, 6S5C, 6S5D, 6S5E, 6S5G, 6S5N, 6S5O, 6S7R
PMIDs: 9384377, 12562800, 12086676, 16990138, 17932047
Pfam: PF02080, PF02254, PF02386

2.A.38.4.4  Very low affinity (10 mM) K+ uptake transporter, KtrCDBacteriaKtrCD (YkqB/YkrM) of Bacillus subtilis
Substrates: potassium(1+)
Proteins: ktrD (O31658) - Ktr system potassium uptake protein D - Bacillus subtilis (strain 168) - 8 TMS - Cell membrane / Multi-pass membrane protein; ktrC (P39760) - Ktr system potassium uptake protein C - Bacillus subtilis (strain 168) - Cell membrane / Peripheral membrane protein / Cytoplasmic side
Structures: 6I8V
PMIDs: 8969500, 9384377, 12562800
Pfam: PF02080, PF02254, PF02386

2.A.38.4.5  The Na+-dependent K+ uptake transporter, KtrABE, required for adaption to salinity stress and high osmolarity (Zulkifli et al., 2010). KtrB alone confers low K+ uptake activity; KtrA+KtrE are required for Na+ dependency and higher K+ uptake rates.
Example: KtrABE of Synechocystis sp. strain PPC6803 KtrA (Q55496) KtrB (P73949) KtrE (P73948) [Bacteria]
Substrates: potassium(1+)
Proteins: Q55496 - Na-activated K transporter subunit KtrA - Synechocystis sp. (strain PCC 6803); P73949 - Na+-ATPase subunit J - Synechocystis sp. (strain PCC 6803) - 10 TMS; P73948 - Slr1508 protein - Synechocystis sp. (strain PCC 6803)
PMIDs: 8905231, 15459199
Pfam: PF02080, PF02254, PF02386, PF00534

2.A.38.4.6  K+ uptake system, KtrABD. S. aureus devoid of the Ktr system became sensitive to hyperosmotic conditions, exhibited a hyperpolarized plasma membrane, and increased susceptibility to aminoglycoside antibiotics and cationic antimicrobials. In contrast to other organisms, the S. aureus Ktr system was shown to be important for low-K+ growth under alkaline conditions but played only a minor role in neutral and acidic conditions. In a mouse competitive index model of bacteraemia, the ktrA mutant was significantly outcompeted by the parental strain (Gries et al. 2013).
Example: KtrABD of Staphylococcus aureus [Firmicutes]
Substrates: potassium(1+)
Proteins: G8V089 - Ktr system potassium uptake protein A - Staphylococcus aureus subsp. aureus 11819-97; G8V398 - Ktr system potassium uptake protein B - Staphylococcus aureus subsp. aureus 11819-97 - 12 TMS; G8RD42 - Potassium uptake protein , integral membranecomponent, KtrD - Staphylococcus aureus subsp. aureus M013 - 10 TMS

2.A.38.5.1  The Na+-independent K+ uptake transporter, HKT1 (Mosimann et al., 2010).
Example: TbHKT1 of Trypanosoma brucei (Q38BH0) [Euglenozoa]
Substrates: potassium(1+)
Protein: Tb10.70.2940 (Q38BH0) - Transporter, putative - Trypanosoma brucei - 10 TMS
PMIDs: 16020724, 16020726
Pfam: PF02386

2.A.38.5.2  Trk K+ uptake system of 579 aas and possibly 14 or 15 TMSs in a possible 4 + 4 + 4 + 2 + 1 TMS arrangement.
Example: Trk of Leishmania major
Substrates: potassium(1+)
Protein: HKT1 (E9AEI5) - Trk system potassium uptake protein - Leishmania major - 8 TMS - Membrane / Multi-pass membrane protein

2.A.38.5.3  
Substrates: potassium(1+)